2,3,7,8-tetrachlorodibenzofuran
Homo sapiens, Comparative Toxicogenomics Database, MeSH C014211

2,3,7,8-tetrachlorodibenzofuran results in increased expression of mRNA:
- CYP1A1, CYP1A2 (PMID 20705892)
- AHRR (PMID 25654323)
- CYP1B1 (PMID 21703235)

2,3,7,8-tetrachlorodibenzofuran results in increased activity of protein:
- AHR (PMID 10448124)
- CYP1A1 (PMID 10478797)
- CYP1A2 (PMID 20705892)

2,3,7,8-tetrachlorodibenzofuran binds to protein:
- AHR (PMID 1332906)

2,3,7,8-tetrachlorodibenzofuran results in increased expression of protein:
- CYP1A1 (PMID 19447902)

Interactions in context:
- 2,3,7,8-tetrachlorodibenzofuran binds to and results in increased activity of AHR protein (PMID 10478797, 15001395)
- 2,3,7,8-tetrachlorodibenzofuran inhibits the reaction [Tetrachlorodibenzodioxin binds to AHR protein] (PMID 15572374, 3011254)
- 2,3,7,8-tetrachlorodibenzofuran promotes the reaction [AHR protein binds to CYP1A1 promoter] (PMID 21703235)
- 2,3,7,8-tetrachlorodibenzofuran promotes the reaction [AHR protein binds to CYP1B1 promoter] (PMID 21703235)
- 2,3,7,8-tetrachlorodibenzofuran promotes the reaction [AHR protein mutant form binds to CYP1A1 promoter] (PMID 21703235)
- 2,3,7,8-tetrachlorodibenzofuran results in increased activity of [AHR protein binds to ARNT protein] (PMID 11294989)
- AHR mRNA affects the susceptibility to 2,3,7,8-tetrachlorodibenzofuran (PMID 19447902)
- AHR protein mutant form inhibits the reaction [2,3,7,8-tetrachlorodibenzofuran results in increased expression of CYP1A1 mRNA] (PMID 21703235)
- AHR protein promotes the reaction [2,3,7,8-tetrachlorodibenzofuran results in increased activity of CYP1A1 protein] (PMID 10478797)
- 2,3,7,8-tetrachlorodibenzofuran promotes the reaction [ARNT protein binds to CYP1A1 promoter] (PMID 21703235)
- 2,3,7,8-tetrachlorodibenzofuran promotes the reaction [ARNT protein binds to CYP1B1 promoter] (PMID 21703235)
- [2,3,7,8-tetrachlorodibenzofuran co-treated with Calcium] results in increased expression of CYP1A1 mRNA (PMID 1979076)
- 2,3,7,8-tetrachlorodibenzofuran promotes the reaction [EP300 protein binds to CYP1A1 promoter] (PMID 21703235)
- 2,3,7,8-tetrachlorodibenzofuran promotes the reaction [EP300 protein binds to CYP1B1 promoter] (PMID 21703235)
- 2,3,7,8-tetrachlorodibenzofuran promotes the reaction [NCOA1 protein binds to CYP1B1 promoter] (PMID 21703235)
- 2,3,7,8-tetrachlorodibenzofuran inhibits the reaction [Estradiol results in increased secretion of PLAT protein] (PMID 3119194)
